Pathway figure: Anti-inflammatory mechanism of C3G is associated with upregulation of the LXRAlpha-ABCG1 pathway which results in disrupting lipid rafts by depleting cholesterol, thereby suppressing the TLR4-mediated NFKB and IRF3 signaling pathways induced by LPS
Paper: Cyanidin-3-O-β-glucoside inhibits lipopolysaccharide-induced inflammatory response in mouse mastitis model. Yunhe Fu, et al. J Lipid Res. 2014 Jun;55(6):1111-1119. PMC4031942, F13
Possible Homo sapiens genes, matched automatically to the figure's text: ABCG1, MYD88, TLR4, IRF3

Caption: Anti-inflammatory mechanism of C3G is associated with upregulation of the LXRα-ABCG1 pathway which results in disrupting lipid rafts by depleting cholesterol, thereby suppressing the TLR4-mediated NF-κB and IRF3 signaling pathways induced by LPS.
